LINC00621 (Homo sapiens): relations recorded in Comparative Toxicogenomics Database

LINC00621 is affected by Lactic Acid [PMID 30851411].